A compound

Properties:
  Formula: C15H18O5
  Exact mass: 278.1154
  Mol weight: 278.30

This compound is Zinnolide.
KEGG compound C09983

Cross-references:
  CAS: 99257-12-2
  PubChem: 12169
  KNApSAcK: C00003026
  NIKKAJI: J168.881B
